Organism: Homo sapiens
Source: PhosphoSitePlus regulatory sites

Modified sites with a known effect (19):
- K36 ubiquitylation: SPFEQAKkVITMFVQ | domain Ku_N | function: molecular association, regulation | process: DNA repair, induced | other binding: DNA (disrupted) | PMID 27895153
- K144 ubiquitylation: DLSSRFSkSQLDIII | domain Ku_N | function: molecular association, regulation | process: DNA repair, induced | other binding: DNA (disrupted) | PMID 27895153
- K155 ubiquitylation: DIIIHSLkKCDISLQ | domain Ku_N | function: molecular association, regulation | process: DNA repair, induced | other binding: DNA (disrupted) | PMID 27895153
- K156 ubiquitylation: IIIHSLKkCDISLQF | domain Ku_N | function: molecular association, regulation | process: DNA repair, induced | other binding: DNA (disrupted) | PMID 27895153
- K195 ubiquitylation: HGPSFPLkGITEQQK | domain Ku_N | function: molecular association, regulation | process: DNA repair, induced | other binding: DNA (disrupted) | PMID 27895153
- K202 ubiquitylation: KGITEQQkEGLEIVK | domain Ku_N | function: molecular association, regulation | process: DNA repair, induced | other binding: DNA (disrupted) | PMID 27895153
- K282 ubiquitylation: TWTVVDAkTLKKEDI | domain Ku | function: molecular association, regulation | process: DNA repair, induced | other binding: DNA (disrupted) | PMID 27895153
- K285 ubiquitylation: VVDAKTLkKEDIQKE | domain Ku | function: molecular association, regulation | process: DNA repair, induced | other binding: DNA (disrupted) | PMID 27895153
- K334 ubiquitylation: DEEQMKYkSEGKCFS | domain Ku | function: molecular association, regulation | process: DNA repair, induced | other binding: DNA (disrupted) | PMID 27895153
- K439 ubiquitylation: QYMFSSLkNSKKYAP | domain Ku | function: molecular association, regulation | process: DNA repair, induced | other binding: DNA (disrupted) | PMID 27895153
- K443 ubiquitylation: SSLKNSKkYAPTEAQ | domain Ku | function: molecular association, regulation | process: DNA repair, induced | other binding: DNA (disrupted) | PMID 27895153
- K465 ubiquitylation: IDSMSLAkKDEKTDT | function: molecular association, regulation | process: DNA repair, induced | other binding: DNA (disrupted) | PMID 27895153
- K469 ubiquitylation: SLAKKDEkTDTLEDL | function: molecular association, regulation | process: DNA repair, induced | other binding: DNA (disrupted) | PMID 27895153
- K525 ubiquitylation: PPAEVTTkSQIPLSK | domain Ku_C | function: molecular association, regulation | process: DNA repair, induced | other binding: DNA (disrupted) | PMID 27895153
- K532 ubiquitylation: KSQIPLSkIKTLFPL | domain Ku_C | function: molecular association, regulation | process: DNA repair, induced | other binding: DNA (disrupted) | PMID 27895153
- K534 ubiquitylation: QIPLSKIkTLFPLIE | domain Ku_C | function: molecular association, regulation | process: DNA repair, induced | other binding: DNA (disrupted) | PMID 27895153
- K543 ubiquitylation: LFPLIEAkKKDQVTA | domain Ku_C | function: molecular association, regulation | process: DNA repair, induced | other binding: DNA (disrupted) | PMID 27895153
- K544 ubiquitylation: FPLIEAKkKDQVTAQ | domain Ku_C | function: molecular association, regulation | process: DNA repair, induced | other binding: DNA (disrupted) | PMID 27895153
- K545 ubiquitylation: PLIEAKKkDQVTAQE | domain Ku_C | function: molecular association, regulation | process: DNA repair, induced | other binding: DNA (disrupted) | PMID 27895153

Protein: XRCC5 (X-ray repair cross complementing 5)
Protein type: DNA-binding; EC 3.6.1.-; EC 3.6.4.-; Helicase; Nuclear receptor co-regulator; Nucleolus; RNA-binding
UniProt: P13010
